Olfr112 (MGI:MGI:2177495)
Organism: Mus musculus
Type: Gene Ontology causal activity model

Annotated activities:
- Or14j9 acts causally upstream of or within G protein-coupled receptor signaling pathway [sequence alignment: PMID 14611657]
- Or14j9 acts causally upstream of or within sensory perception of smell [sequence alignment: PMID 14611657]
- Or14j9 has olfactory receptor activity [sequence alignment: PMID 14611657]
Other statements:
- Or14j9 (located in membrane) [sequence alignment: PMID 14611657]